Regulon: T-box(Ala) regulon
Species: Clostridium sp. OhILAs
Database: RegPrecise 3
Biological process: Amino acid metabolism
Effector: Ala-tRNA
Regulator family: RF00230
Regulog: T-box(Ala) - Clostridiaceae
Regulator type: RNA regulatory element
Size: 1 genes in 1 operons
Method: comparative genomics reconstruction; positions are relative to the first gene's start codon

Regulated operons:
Operon alaS
  Element: GTTAAAAGTGATGAT... at -361 (score 142.9)
  alaS (Clos_1666): Alanyl-tRNA synthetase (EC 6.1.1.7)
